Relations of Homo sapiens GEMIN7-AS1 in Comparative Toxicogenomics Database, through Pathway Commons

GEMIN7-AS1 is affected by sodium arsenite [PMID 34032870].